Organism: Homo sapiens
Source: CORUM
Cell line: in vitro
Purification: x-ray crystallography
Reference: PMID 28439018

Subunits (3):
- RBL1 (RB transcriptional corepressor like 1): Retinoblastoma-like protein 1
- E2F5 (E2F transcription factor 5): Transcription factor E2F5
- TFDP1 (transcription factor Dp-1): Transcription factor Dp-1

Complex: E2F5-RBL1-TFDP1 complex
Human DP1, E2F5, and DP1 were expressed in E. coli BL21(DE3) cells.
Synonyms: E2F5-DP1-P107 ternary complex
Functions: DNA binding; DNA-binding transcription factor activity; cell cycle; transcription factor binding; Rb-E2F complex
